Organism: Arabidopsis thaliana
Source: PlantGSEA

Genes (213):
AT4G33730, AT2G25430, JAR1, AT4G27840, HMG1, STI, AT4G32140, AT4G03100, AT4G23740, EXPB1, AT4G26650, MUR4, GH9B8, AT3G52500, CDS1, GAUT7, AT2G25330, AT3G51670, EXLA2, AT3G51950, CESA2, TMT2, SSI2, GH9A1, AT3G16840,
HSC70-1, BEN1, Hsp70-2, CEL5, AT2G01690, SUF4, AT2G30830, FLA8, FAR1, AT1G60200, BAS1, PIN7, AT4G38660, CESA1, AT4G27020, AT5G64120, BME3, SLP2, ILA, AT4G14160, ARA12, ERD3, ERF1-2, CPK1, HB5,
SRF8, AT4G32640, TROL, AT1G04680, AT2G42320, AT4G39170, AT4G02010, SPL12, GSL8, AUD1, AT3G09440, sks4, AT2G39750, SKU5, AT2G36570, TUB9, LGT8, AT2G44830, AT5G62350, PME3, atpB, AT1G47670, AT2G41830, AT2G26680, AT2G46420,
AT1G09620, AT3G19100, XYL1, AT1G61900, VPS41, SETH6, BIO2, EXPA6, ERD5, AT2G30740, AT2G01820, AT2G34300, PRT1, AT5G26360, AT4G25870, AXS1, NAC076, AT2G21390, IAA9, AT1G04430, AT4G24780, CEL3, PGM3, NRPA1, NSF,
FLA2, GH9B1, NPY5, AT2G05790, AT2G26730, LOS2, TUB8, APY2, AT2G42100, AT1G62330, AT2G38840, TMKL1, AT2G32730, CYCB1;4, ALA3, MOD1, D2HGDH, EXPA1, AT4G18030, ENODL17, NAD-ME2, FC2, AT2G41820, AT2G05920, AT4G39840,
GH9B13, AT4G32060, AT2G41480, AT4G12530, AT4G31000, CESA10, AT4G33380, AT4G36010, ENT1, NDB4, COB, CEV1, THFS, DAG2, HAP13, GUN1, SLP3, ANT, AT5G40150, MOS6, CPN60A, AT2G29510, AT5G26850, TTL3, NPSN11,
AT3G26730, ACO1, MLO8, AT1G70280, STRS1, AT4G38050, NAT7, DHDPS2, AT1G16520, RPL3B, XTH24, GA2, ZFN1, AT4G36080, AT1G21630, EIF4A1, EXL5, AT4G36520, FAD3, SAM-2, PI4K GAMMA 7, AT2G23950, VHA-A2, PPCK1, PIN4,
AT2G44500, VHA-A1, AT2G01630, CYCB1;3, ATCES1, AGP18, RCN1, RGP2, AT4G27720, ATR2, KCS9, iPGAM1, TUB6, CSI1, PAP11, AUX1, LTI78, MEE25, XTH32, AT2G31810, AT1G26850, TBL39, PIN1, AIR9, ENP,
SHV3, P5CS1, PUB8, PAP23, AT4G32290, AT1G62290, AT1G24510, CR88, FLA7, KIN10, ABCB1, PP2AA2, MCM3

Gene list: KRINKE_SA_DN
SA-repressed by overlaps between clusters regulated positively by NPR1 and either positively or negatively by a n-butanol sensitive pathway in response to SA. (Table SII PubmedID:19304931)
Collection: Literature
